Gene expression of Sprouty1 ( FGF signaling pathway )

Organism: Homo sapiens
Source: INOH (Pathway Commons 12) MI0024041

Evidence (PubMed): 15082862, 16111545

Steps in order:

1. Translocation
Equation: Sprouty1 (IGS_0000040) (RNA) [nucleus] => Sprouty1 (IGS_0000040) (RNA) [cytosol]
Evidence (PubMed): 15082862, 16111545
Followed by: step 2

2. Translation
Template: Sprouty1 (IGS_0000040) (RNA) [cytosol]
Product: Sprouty1 [plasma membrane (extrinsic to internal side of plasma membrane)]
Where:
  Sprouty1: any of SPRY1
Evidence (PubMed): 15082862, 16111545

Participating genes (2): IGS_0000040, SPRY1